MNXR159360: 2-lysophosphatidylethanolamine O-acyl transferase (20:5(5Z,8Z,11Z,14Z,17Z)/18:3(9Z,12Z,15Z))

Reaction: 1-20:5(5Z,8Z,11Z,14Z,17Z)-2-lysophosphatidylethanolamine (MNXM1091657) + (9Z,12Z,15Z)-octadecatrienoyl-CoA (MNXM1104785) = Phosphatidylethanolamine(20:5(5Z,8Z,11Z,14Z,17Z)/18:3(9Z,12Z,15Z)) (MNXM1093905) + CoA (MNXM727276)
Not balanced or not checked.
Compounds:
- 1-20:5(5Z,8Z,11Z,14Z,17Z)-2-lysophosphatidylethanolamine (MNXM1091657; biggM:1agpe205)
- (9Z,12Z,15Z)-octadecatrienoyl-CoA (MNXM1104785; chebi:74034), C39H60N7O17P3S, charge -4, SMILES CC/C=C\C/C=C\C/C=C\CCCCCCCC(=O)SCCNC(=O)CCNC(=O)[C@H](O)C(C)(C)COP(=O)([O-])OP(=O)([O-])OC[C@H]1O[C@@H](N2C=NC3=C2N=CN=C3N)[C@H](O)[C@@H]1OP(=O)([O-])[O-]
- Phosphatidylethanolamine(20:5(5Z,8Z,11Z,14Z,17Z)/18:3(9Z,12Z,15Z)) (MNXM1093905; biggM:pe205n3183n3)
- CoA (MNXM727276; chebi:57287), C21H32N7O16P3S, charge -4, SMILES CC(C)(COP(=O)([O-])OP(=O)([O-])OC[C@H]1O[C@@H](N2C=NC3=C2N=CN=C3N)[C@H](O)[C@@H]1OP(=O)([O-])[O-])[C@@H](O)C(=O)NCCC(=O)NCCS

The same reaction in each source database:
- BiGG LPEAT_EPA_ALNA_sn2_c (2-lysophosphatidylethanolamine O-acyl transferase (20:5(5Z,8Z,11Z,14Z,17Z)/18:3(9Z,12Z,15Z))): Coenzyme A + Phosphatidylethanolamine(20:5(5Z,8Z,11Z,14Z,17Z)/18:3(9Z,12Z,15Z)) = Alpha-Linolenoyl-CoA + 1-20:5(5Z,8Z,11Z,14Z,17Z)-2-lysophosphatidylethanolamine
